# Probable phosphoglycerate mutase GpmB (gene GPMB, UniProt Q5PK44, HMDBP13177); also called PGAM, Phosphoglyceromutase

Organism: Salmonella enterica subsp. enterica serovar Paratyphi A str. ATCC 9150
EC: 5.4.2.-
Domains: PGAM (PF00300)

## Pathways
Biosynthesis of amino acids (map01230); Biosynthesis of secondary metabolites (map01110); Carbon metabolism (map01200); Glycine, serine and threonine metabolism (map00260); glycolysis; Glycolysis / Gluconeogenesis (map00010); Methane metabolism (map00680); Microbial metabolism in diverse environments (map01120)

## Gene Ontology
Biological process: glycolysis
Molecular function: phosphoglycerate mutase activity

## References
PMID 15531882